Interleukin-36 signaling in neutrophils (Mouse)
Organism: Mus musculus
Type: Gene Ontology causal activity model
Created with GO AI HUB.
Gene products: Cxcl10, Il1b, Il1rl2, Il36g, Il6, Mapk14, Rela, Tnf

Steps, upstream to downstream:
1. cytokine activity, enabled by Il36g [direct assay: PMID 37317970]
   input: Il1rl2 [PMID 37317970]
   occurs in: extracellular region [GO_REF:0000033]
   part of: cytokine-mediated signaling pathway (part of positive regulation of inflammatory response) [PMID 37317970]
   directly positively regulates (+) step 2 (Il1rl2 cytokine receptor activity) [mutant phenotype: PMID 37317970]
2. cytokine receptor activity, enabled by Il1rl2 [direct assay: PMID 37317970]
   occurs in: plasma membrane (part of neutrophil) [PMID 37317970]
   part of: cytokine-mediated signaling pathway (part of positive regulation of inflammatory response) [PMID 37317970]
   is causally upstream of, positive effect (+) step 4 (Rela DNA-binding transcription factor activity, RNA polymerase II-specific) [mutant phenotype: PMID 37317970]; step 3 (Mapk14 MAP kinase activity) [mutant phenotype: PMID 37317970]
3. MAP kinase activity, enabled by Mapk14 [direct assay: PMID 37317970]
   occurs in: cytosol (part of neutrophil) [PMID 21976273]
   part of: cytokine-mediated signaling pathway (part of positive regulation of inflammatory response) [PMID 37317970]
4. DNA-binding transcription factor activity, RNA polymerase II-specific, enabled by Rela [curator inference: PMID 37317970]
   input: Il6 [PMID 37317970]; Il1b [PMID 37317970]; Tnf [PMID 37317970]; Cxcl10 [PMID 37317970]
   occurs in: nucleus (part of neutrophil) [GO_REF:0000033]
   part of: positive regulation of cytokine production (part of cytokine-mediated signaling pathway (part of positive regulation of inflammatory response)) [PMID 37317970]